NSMCE4A (non-SMC element 4 homolog A (S. cerevisiae))
Signalling relations curated in SPIKE. Organism: Homo sapiens.

Member of: SMC5/6 (complex)
Upstream: ATM regulates (effect not stated) NSMCE4A by phosphorylation [Matsuoka 2007, PMID 17525332]